Causal activity model. Organism: Mus musculus.

1. activity of Atp1a3 [PMID 30819023]
   is causally upstream of or within response to electrical stimulus [PMID 30819023]
2. activity of Atp1a2 [PMID 30819023]
   is causally upstream of or within response to potassium ion [PMID 30819023]
3. activity of Atp1a2 [PMID 30819023]
   is causally upstream of or within membrane depolarization [PMID 30819023]
4. activity of Atp1a3 [PMID 30819023]
   is causally upstream of or within membrane depolarization [PMID 30819023]

Gene products: Atp1a2, Atp1a3

Model: Atp1a3, Atp1a2 mouse PMID:30819023